# transcription factor CRZ1
KEGG ortholog K21543
Symbol: CRZ1, CRZA

Functional classification:
KEGG Orthology (KO) > Brite Hierarchies > Protein families: genetic information processing > Transcription factors
Transcription factors > Eukaryotic type > Zinc finger > Cys2His2 others

Genes in model organisms:
Saccharomyces cerevisiae (budding yeast): CRZ1
Schizosaccharomyces pombe (fission yeast): prz1

References:
Santos M and de Larrinoa IF. Functional characterization of the Candida albicans CRZ1 gene encoding a calcineurin-regulated transcription factor. Curr Genet 48:88-100 (2005) PMID:16044281
Soriani FM et al. Functional characterization of the Aspergillus fumigatus CRZ1 homologue, CrzA. Mol Microbiol 67:1274-91 (2008) PMID:18298443
